LPS lipid A biosynthesis in Albidiferax ferrireducens (strain ATCC BAA-621 / DSM 15236 / T118) (Rhodoferax ferrireducens)

Class: Bacterial outer membrane biogenesis

Member: Bifunctional protein GlmU, gene glmU (Rfer_1083), UniProt Q21ZH9, EC 2.7.7.23, 2.3.1.157
  alpha-D-glucosamine 1-phosphate + acetyl-CoA = N-acetyl-alpha-D-glucosamine 1-phosphate + CoA + H(+) [RHEA:13725]
  N-acetyl-alpha-D-glucosamine 1-phosphate + UTP + H(+) = UDP-N-acetyl-alpha-D-glucosamine + diphosphate [RHEA:13509]
  Cofactors: Mg(2+)
  Location: Cytoplasm
  Evidence for the pathway: by sequence model
Member: Lipid-A-disaccharide synthase, gene lpxB (Rfer_2001), UniProt Q21WX7, EC 2.4.1.182
  a lipid X + a UDP-2-N,3-O-bis[(3R)-3-hydroxyacyl]-alpha-D-glucosamine = a lipid A disaccharide + UDP + H(+) [RHEA:67828]
  Evidence for the pathway: by sequence model
Member: UDP-3-O-acylglucosamine N-acyltransferase, gene lpxD (Rfer_1998), UniProt Q21WY0, EC 2.3.1.191
  a UDP-3-O-[(3R)-3-hydroxyacyl]-alpha-D-glucosamine + a (3R)-hydroxyacyl-[ACP] = a UDP-2-N,3-O-bis[(3R)-3-hydroxyacyl]-alpha-D-glucosamine + holo-[ACP] + H(+) [RHEA:53836]
  Evidence for the pathway: by sequence model
